Bordbar2011_TissueSpecific-Adipocyte_MetabolicNetwork (BioModels MODEL1111070000): Asparagine Metabolism
Organism: Homo sapiens
2 reactions and 1 gene.

- 3-Sulfino-L-alanine + 2-Oxoglutarate -> L-Glutamate + 3-Sulfinylpyruvate in the cytoplasm. aspartate transaminase, encoded by NM_002079.1.
- 2-Oxoglutarate + L-Cysteine <-> L-Glutamate + Mercaptopyruvate in the cytoplasm. aspartate transaminase, encoded by NM_002079.1.